Organism: Homo sapiens
Source: UniProt family, family

Members (4):
POTEE, POTEF, POTEI, POTEJ

Category: POTE family; Actin